Pyridoxal 5'-phosphate biosynthesis in Clostridium beijerinckii (strain ATCC 51743 / NCIMB 8052) (Clostridium acetobutylicum)

Class: Cofactor biosynthesis

Member: Pyridoxal 5'-phosphate synthase subunit PdxT, gene pdxT (Cbei_5039), UniProt A6M3G5, EC 4.3.3.6, 3.5.1.2
  aldehydo-D-ribose 5-phosphate + D-glyceraldehyde 3-phosphate + L-glutamine = pyridoxal 5'-phosphate + L-glutamate + phosphate + 3 H2O + H(+) [RHEA:31507]
  L-glutamine + H2O = L-glutamate + NH4(+) [RHEA:15889]
  Function: Catalyzes the hydrolysis of glutamine to glutamate and ammonia as part of the biosynthesis of pyridoxal 5'-phosphate. The resulting ammonia molecule is channeled to the active site of PdxS.
  Evidence for the pathway: by sequence model
